Kinetic measurements of one enzymatic reaction
Acinetobacter baylyi: enzyme, betT1 (Q6FDF6). Source: Identification of an osmo-dependent and an osmo-independent choline transporter in Acinetobacter baylyi: implications in osmostress protection and metabolic adaptation (PMID 23889709).
  forward direction; rate law Michaelis-Menten; recombinant; pH 7.5, 37 °C; concentration(Choline) 2.5e-05 to 0.0003 M, Km(Choline) 4.426e-05 ± 1.063e-05 M, Vmax 1.132e-07 ± 8.243e-09 mol s^-1 g^-1
  forward direction; rate law Michaelis-Menten; recombinant; pH 7.5, 37 °C; concentration(Choline) 2.5e-05 to 0.0003 M, concentration(NaCl) 0.1 M, Vmax 1.48e-07 ± 1.377e-08 mol s^-1 g^-1, Km(Choline) 4.986e-05 ± 1.436e-05 M
Homo sapiens: enzyme, SLC22A2 (O15244). Source: Cloning and characterization of two human polyspecific organic cation transporters (PMID 9260930).
  forward direction; tissue kidney
Homo sapiens: enzyme, SLC22A2 (O15244). Source: Human neurons express the polyspecific cation transporter hOCT2, which translocates monoamine neurotransmitters, amantadine, and memantine (PMID 9687576).
  forward direction; tissue neuron
Mus musculus: enzyme, Slc22a1 (O08966). Source: Amino acids in transmembrane helix 1 confer major functional differences between human and mouse orthologs of the polyspecific membrane transporter OCT1 (PMID 35469921).
  forward direction
Rattus norvegicus: enzyme, Slc22a1 (Q63089). Source: Selectivity of the polyspecific cation transporter rOCT1 is changed by mutation of aspartate 475 to glutamate (PMID 10570053).
  forward direction
  forward direction; cofactor Na+
  forward direction; cofactor K+
Rattus norvegicus: enzyme, Slc22a1 (Q63089). Source: Interaction of cations, anions, and weak base quinine with rat renal cation transporter rOCT2 compared with rOCT1 (PMID 11502595).
  forward direction; tissue kidney
Rattus norvegicus: enzyme, Slc22a1 (Q63089). Source: Electrogenic properties and substrate specificity of the polyspecific rat cation transporter rOCT1 (PMID 8955087).
  forward direction
  forward direction; inhibited by Cyanine 863
Rattus norvegicus: enzyme, Slc22a1 (Q63089). Source: Cloning and characterization of two human polyspecific organic cation transporters (PMID 9260930).
  forward direction
Rattus norvegicus: enzyme, Slc22a2 (Q9R0W2). Source: Interaction of cations, anions, and weak base quinine with rat renal cation transporter rOCT2 compared with rOCT1 (PMID 11502595).
  forward direction; tissue kidney

Reaction: Choline <-> Choline (SABIO-RK)